Pathway figure: SDG2 regulates Arabidopsis inflorescence architecture through SWR1-ERECTA signaling pathway
Paper: SDG2 regulates Arabidopsis inflorescence architecture through SWR1-ERECTA signaling pathway. Liping Liu, et al. iScience. 2021 Nov 19;24(11):103236. PMC8551540, GA1

Caption: Figure
